Reaction: 7-O-Acetylsalutaridinol <-> Acetate + Thebaine (SABIO-RK)

Papaver somniferum: thebaine synthase (EC 4.2.99.24), THS2 (A0A2U9GGW3). Source: A pathogenesis-related 10 protein catalyzes the final step in thebaine biosynthesis (PMID 29807982).
  - 7-O-Acetylsalutaridinol => Thebaine + Acetate; tissue latex; rate law Hill Cooperativity; recombinant; 30 °C; Hill coefficient(7-O-Acetylsalutaridinol) 2.316 ± 0.352, Vmax 5.36e-05 ± 3.05e-06 mol s^-1 g^-1, concentration(7-O-Acetylsalutaridinol) 0 to 0.0001 M, S_half(7-O-Acetylsalutaridinol) 2.197e-05 ± 2.036e-06 M